Organism: Mycobacterium bovis (strain ATCC BAA-935 / AF2122/97)

Member: O-phosphoserine sulfhydrylase, gene cysM (BQ2027_MB1371), UniProt P63874, EC 2.5.1.113
  [CysO sulfur-carrier protein]-C-terminal-Gly-aminoethanethioate + O-phospho-L-serine + H(+) = [CysO sulfur-carrier protein]-Gly-NH-CH2-C(O)-S-L-Cys + phosphate [RHEA:48740]
  Cofactors: pyridoxal 5'-phosphate
  Function: Catalyzes the formation of a covalent CysO-cysteine adduct via a sulfur transfer, using the thiocarboxylated sulfur carrier protein CysO-COSH as sulfur donor and O-phospho-L-serine (OPS) as sulfur acceptor. Can also use sodium sulfide as sulfur donor in vitro, albeit with less efficiency.
Member: Sulfur carrier protein CysO, gene cysO (BQ2027_MB1370), UniProt P0A647
  Function: In its thiocarboxylated form (CysO-COSH), is the sulfur donor in the CysM-dependent cysteine biosynthetic pathway.
Member: CysO-cysteine peptidase, gene mec (BQ2027_MB1369), UniProt P64814, EC 3.13.1.6
  [CysO sulfur-carrier protein]-Gly-NH-CH2-C(O)-S-L-Cys + H2O = [CysO sulfur-carrier protein]-C-terminal Gly-Gly + L-cysteine + H(+) [RHEA:48732]
  Cofactors: Zn(2+)

Sub-pathway: L-cysteine from L-serine
Step 2 of 2: O-acetylserine sulfhydrylase, gene cysK (BQ2027_MB2362), UniProt P0A535, EC 2.5.1.47
  O-acetyl-L-serine + hydrogen sulfide = L-cysteine + acetate [RHEA:14829]
  Cofactors: pyridoxal 5'-phosphate

Pathway: L-cysteine biosynthesis (amino-acid biosynthesis) in Mycobacterium bovis (strain ATCC BAA-935 / AF2122/97).
